Pathway figure: The potential mechanism of FOXP3-mediated regulation of cancer cell stemness
Paper: EGFR-AS1/HIF2A regulates the expression of FOXP3 to impact the cancer stemness of smoking-related non-small cell lung cancer. Haolong Qi, et al. Ther Adv Med Oncol. 2019;11:1758835919855228. PMC6598324, F7
Automatic matches of the figure's words to Homo sapiens gene names (unchecked): FOXP3, EGFR-AS1, NOTCH1, HES1

Caption: The potential mechanism of FOXP3-mediated regulation of cancer cell stemness. NNK could decrease EGFR-AS1 but increase HIF2A and FOXP3. The transcription factor HIF2A may bind to the FOXP3 promoter to increase the expression of FOXP3, promoting lung cancer cell stemness through the activation of the Notch pathway. In contract to HIF2A, the long noncoding RNA EGFR-AS1 may interact with the FOXP3 promoter to suppress the expression of FOXP3, thus inhibiting lung CSCs. CSC, cancer stem cells; EGFR-ASI, EGFR antisense RNA 1; HIF2A, hypoxia-inducible factor-2A; NNK, 4-(N-methyl-N-nitrosamino)-1-(3-pyridyl)-1-butanone.
